1-deoxy-D-xylulose 5-phosphate biosynthesis in Buchnera aphidicola subsp. Schizaphis graminum (strain Sg)

Class: Metabolic intermediate biosynthesis

Sub-pathway: 1-deoxy-D-xylulose 5-phosphate from D-glyceraldehyde 3-phosphate and pyruvate
Step 1 of 1: 1-deoxy-D-xylulose-5-phosphate synthase, gene dxs (BUsg_448), UniProt Q8K9A1, EC 2.2.1.7
  D-glyceraldehyde 3-phosphate + pyruvate + H(+) = 1-deoxy-D-xylulose 5-phosphate + CO2 [RHEA:12605]
  Cofactors: Mg(2+), thiamine diphosphate
  Evidence for the pathway: by sequence model
